Pathway figure: The inflammation highway: metabolism accelerates inflammatory traffic in obesity
Paper: The inflammation highway: metabolism accelerates inflammatory traffic in obesity. Amy R. Johnson, et al. Immunol Rev. ;249(1):218-238. PMC3422768, F3
Automatic matches of the figure's words to Homo sapiens gene names (unchecked): NELFCD, IL4, IRF6, IL13, TNF, NUCB2, IL10

Caption: Macrophages subtypes exist and can be broadly categorized as pro-inflammatory M1 or alternatively activated M2, although in vivo studies reveal that macrophage plasticity results in a spectrum of macrophage phenotypes. M1 macrophages are polarized from precursor M0 macrophages via the classical pathway, wherein components of bacteria such as lipopolysaccharide (LPS) and type 1 T-helper (Th1) inflammatory cytokines interferon γ (IFNγ) and TNFα drive expression of pro-inflammatory cytokines such as TNFα. In contrast, M2 macrophages are activated by type 2 (Th2) cytokines IL-4 and IL-13. M2 macrophages are resident in lean adipose and are thought to be involved in remodeling, tissue repair, and maintenance of insulin sensitivity through the production and expression of IL-10, IL-1 receptor antagonist, and arginase-1. Plasticity along the polarization spectrum is an intensely investigated topic. M1 macrophages tend to utilize the glycolytic pathway for energy and metabolite generation, while M2 macrophages are reliant upon β-oxidation of fatty acids. Regulating macrophage substrate metabolism is one potential means for manipulation of the inflammatory response.
